One subsystem of iECO26_1355, a genome-scale metabolic model of Escherichia coli O26:H11 str. 11368: 52 reactions and 14 genes.

- Butanoyl-CoA + FAD <-> Crotonoyl-CoA + FADH2 in the cytosol. Acyl-CoA dehydrogenase (butanoyl-CoA) (EC 1.3.99.3, 1.3.8.1, 1.3.99.-, 1.3.3.6, 1.3.8.7), encoded by fadE [ECO26_0237]. Rhea 24006, 30733; KEGG R01175; MetaNetX MNXR95302.
- (S)-3-Hydroxybutanoyl-CoA <-> Crotonoyl-CoA + H2O in the cytosol. 3-hydroxyacyl-CoA dehydratase (3-hydroxybutanoyl-CoA) (EC 4.2.1.150, 4.2.1.17, 4.2.1.55), encoded by fadB [ECO26_4741] or yfcX [ECO26_3328]. Rhea 26559, 26558; KEGG R03026; MetaNetX MNXR97883.
- FAD + Hexanoyl-CoA (n-C6:0CoA) <-> FADH2 + Trans-Hex-2-enoyl-CoA in the cytosol. Acyl-CoA dehydrogenase (hexanoyl-CoA) (EC 1.3.99.3), encoded by fadE [ECO26_0237]. MetaNetX MNXR95303.
- (S)-3-Hydroxyhexanoyl-CoA <-> H2O + Trans-Hex-2-enoyl-CoA in the cytosol. 3-hydroxyacyl-CoA dehydratase (3-hydroxyhexanoyl-CoA) (EC 4.2.1.17, 4.2.1.74), encoded by fadB [ECO26_4741] or yfcX [ECO26_3328]. Rhea 30548, 30547; KEGG R04749; MetaNetX MNXR97886.
- FAD + Octanoyl-CoA (n-C8:0CoA) <-> FADH2 + Trans-Oct-2-enoyl-CoA in the cytosol. Acyl-CoA dehydrogenase (octanoyl-CoA) (EC 1.3.99.3, 1.3.99.-, 1.3.3.6, 1.3.8.8, 1.3.8.7), encoded by fadE [ECO26_0237]. Rhea 48182, 30945; KEGG R03777; MetaNetX MNXR95304.
- (S)-3-Hydroxyoctanoyl-CoA <-> H2O + Trans-Oct-2-enoyl-CoA in the cytosol. 3-hydroxyacyl-CoA dehydratase (3-hydroxyoctanoyl-CoA) (EC 4.2.1.17, 4.2.1.74), encoded by fadB [ECO26_4741] or yfcX [ECO26_3328]. Rhea 31202, 31200; KEGG R04746; MetaNetX MNXR97888.
- Decanoyl-CoA (n-C10:0CoA) + FAD <-> Trans-Dec-2-enoyl-CoA + FADH2 in the cytosol. Acyl-CoA dehydrogenase (decanoyl-CoA) (EC 1.3.99.3), encoded by fadE [ECO26_0237]. MetaNetX MNXR95298.
- (S)-3-Hydroxydecanoyl-CoA <-> Trans-Dec-2-enoyl-CoA + H2O in the cytosol. 3-hydroxyacyl-CoA dehydratase (3-hydroxydecanoyl-CoA) (EC 4.2.1.17, 4.2.1.74), encoded by fadB [ECO26_4741] or yfcX [ECO26_3328]. Rhea 31193, 31191; KEGG R04744; MetaNetX MNXR97889.
- Dodecanoyl-CoA (n-C12:0CoA) + FAD <-> Trans-Dodec-2-enoyl-CoA + FADH2 in the cytosol. Acyl-CoA dehydrogenase (dodecanoyl-CoA) (EC 1.3.99.3, 1.3.99.-, 1.3.3.6, 1.3.8.8, 1.3.8.7), encoded by fadE [ECO26_0237]. Rhea 47298, 47296; KEGG R03857; MetaNetX MNXR95299.
- (S)-3-Hydroxydodecanoyl-CoA <-> Trans-Dodec-2-enoyl-CoA + H2O in the cytosol. 3-hydroxyacyl-CoA dehydratase (3-hydroxydodecanoyl-CoA) (EC 4.2.1.17, 4.2.1.74), encoded by fadB [ECO26_4741] or yfcX [ECO26_3328]. Rhea 31078, 31075; KEGG R04170; MetaNetX MNXR97890.
- FAD + Tetradecanoyl-CoA (n-C14:0CoA) <-> FADH2 + Trans-Tetradec-2-enoyl-CoA in the cytosol. Acyl-CoA dehydrogenase (tetradecanoyl-CoA) (EC 1.3.99.3, 1.3.8.9, 1.3.99.-, 1.3.3.6, 1.3.8.8, 1.3.8.7), encoded by fadE [ECO26_0237]. Rhea 28361, 28358; KEGG R03990; MetaNetX MNXR95300.
- (S)-3-Hydroxytetradecanoyl-CoA <-> H2O + Trans-Tetradec-2-enoyl-CoA in the cytosol. 3-hydroxyacyl-CoA dehydratase (3-hydroxytetradecanoyl-CoA) (EC 4.2.1.17, 4.2.1.74), encoded by fadB [ECO26_4741] or yfcX [ECO26_3328]. Rhea 31173, 31171; KEGG R04740; MetaNetX MNXR97891.
- Tetradecenoyl-CoA (n-C14:1CoA) <-> Trans-Tetradec-2-enoyl-CoA in the cytosol. 3-cis-2-trans-enoyl-CoA isomerase (EC 5.3.3.8), encoded by fadB [ECO26_4741]. MetaNetX MNXR96940.
- FAD + Stearoyl-CoA (n-C18:0CoA) <-> FADH2 + Trans-Octadec-2-enoyl-CoA in the cytosol. Acyl-CoA dehydrogenase (octadecanoyl-CoA), encoded by fadE [ECO26_0237]. Rhea 40846, 47240; MetaNetX MNXR95317.
- (S)-3-Hydroxyoctadecanoyl-CoA <-> H2O + Trans-Octadec-2-enoyl-CoA in the cytosol. 3-hydroxyacyl-CoA dehydratase (3-hydroxyoctadecanoyl-CoA) (EC 4.2.1.134, 4.2.1.17), encoded by fadB [ECO26_4741] or yfcX [ECO26_3328]. MetaNetX MNXR97893.
- Octadecenoyl-CoA (n-C18:1CoA) <-> Trans-Octadec-2-enoyl-CoA in the cytosol. 3-cis-2-trans-enoyl-CoA isomerase (EC 5.3.3.8), encoded by fadB [ECO26_4741]. MetaNetX MNXR96942.
- Hexadecenoyl-CoA (n-C16:1CoA) <-> Trans-Hexadec-2-enoyl-CoA in the cytosol. 3-cis-2-trans-enoyl-CoA isomerase (EC 5.3.3.8), encoded by fadB [ECO26_4741]. MetaNetX MNXR96941.
- FAD + Palmitoyl-CoA (n-C16:0CoA) <-> FADH2 + Trans-Hexadec-2-enoyl-CoA in the cytosol. Acyl-CoA dehydrogenase (hexadecanoyl-CoA) (EC 1.3.99.3, 1.3.8.9, 1.3.99.-, 1.3.3.6, 1.3.8.8, 1.3.8.7), encoded by fadE [ECO26_0237]. Rhea 43449, 30748; KEGG R01279; MetaNetX MNXR95301.
- (S)-3-Hydroxyhexadecanoyl-CoA <-> H2O + Trans-Hexadec-2-enoyl-CoA in the cytosol. 3-hydroxyacyl-CoA dehydratase (3-hydroxyhexadecanoyl-CoA) (EC 4.2.1.17, 4.2.1.74), encoded by fadB [ECO26_4741] or yfcX [ECO26_3328]. Rhea 31163, 31166; KEGG R04738; MetaNetX MNXR97892.
- Octadecenoyl-CoA (n-C18:1CoA) -> Trans-Octadec-2-enoyl-CoA in the cytosol. 3-cis-2-trans-enoyl-CoA isomerase (EC 5.3.3.8), encoded by fadB [ECO26_4741]. MetaNetX MNXR96942.
- Hexadecenoyl-CoA (n-C16:1CoA) -> Trans-Hexadec-2-enoyl-CoA in the cytosol. 3-cis-2-trans-enoyl-CoA isomerase (EC 5.3.3.8), encoded by fadB [ECO26_4741]. MetaNetX MNXR96941.
- Tetradecenoyl-CoA (n-C14:1CoA) -> Trans-Tetradec-2-enoyl-CoA in the cytosol. 3-cis-2-trans-enoyl-CoA isomerase (EC 5.3.3.8), encoded by fadB [ECO26_4741]. MetaNetX MNXR96940.
- 2 Acetyl-CoA <-> Acetoacetyl-CoA + CoA in the cytosol. Acetyl-CoA C-acetyltransferase (EC 2.3.1.9), encoded by yfcY [ECO26_3329] or fadA [ECO26_4742]. Rhea 21038, 21037; KEGG R00238; MetaNetX MNXR95194.
- Acetoacetyl-CoA + H+ + NADH <-> (S)-3-Hydroxybutanoyl-CoA + NAD+ in the cytosol. 3-hydroxyacyl-CoA dehydrogenase (acetoacetyl-CoA) (EC 1.1.1.35), encoded by fadB [ECO26_4741] or yfcX [ECO26_3328]. Rhea 30801, 30802; KEGG R01975; MetaNetX MNXR100541.
- (S)-3-Hydroxybutanoyl-CoA + NAD+ -> Acetoacetyl-CoA + H+ + NADH in the cytosol. 3-hydroxyacyl-CoA dehydrogenase (acetoacetyl-CoA) (EC 1.1.1.35), encoded by fadB [ECO26_4741] or yfcX [ECO26_3328]. Rhea 30801, 30802; KEGG R01975; MetaNetX MNXR100541.
- Acetyl-CoA + Butanoyl-CoA <-> 3-Oxohexanoyl-CoA + CoA in the cytosol. Acetyl-CoA C-acyltransferase (butanoyl-CoA) (r) (EC 2.3.1.9, 2.3.1.16), encoded by yfcY [ECO26_3329] or fadA [ECO26_4742]. Rhea 31114, 31113; KEGG R01177; MetaNetX MNXR95196.
- 3-Oxohexanoyl-CoA + H+ + NADH <-> (S)-3-Hydroxyhexanoyl-CoA + NAD+ in the cytosol. 3-hydroxyacyl-CoA dehydrogenase (3-oxohexanoyl-CoA) (EC 1.1.1.35, 1.1.1.211), encoded by fadB [ECO26_4741] or yfcX [ECO26_3328]. Rhea 31145, 31144; KEGG R04748; MetaNetX MNXR100543.
- (S)-3-Hydroxyhexanoyl-CoA + NAD+ -> 3-Oxohexanoyl-CoA + H+ + NADH in the cytosol. 3-hydroxyacyl-CoA dehydrogenase (3-oxohexanoyl-CoA) (EC 1.1.1.35, 1.1.1.211), encoded by fadB [ECO26_4741] or yfcX [ECO26_3328]. Rhea 31145, 31144; KEGG R04748; MetaNetX MNXR100543.
- Acetyl-CoA + Hexanoyl-CoA (n-C6:0CoA) <-> 3-Oxooctanoyl-CoA + CoA in the cytosol. Acetyl-CoA C-acyltransferase (hexanoyl-CoA) (r) (EC 2.3.1.9), encoded by yfcY [ECO26_3329] or fadA [ECO26_4742]. MetaNetX MNXR95197.
- 3-Oxooctanoyl-CoA + H+ + NADH <-> (S)-3-Hydroxyoctanoyl-CoA + NAD+ in the cytosol. 3-hydroxyacyl-CoA dehydrogenase (3-oxooctanoyl-CoA) (EC 1.1.1.35, 1.1.1.211), encoded by fadB [ECO26_4741] or yfcX [ECO26_3328]. Rhea 31196, 31198; KEGG R04745; MetaNetX MNXR100544.
- (S)-3-Hydroxyoctanoyl-CoA + NAD+ -> 3-Oxooctanoyl-CoA + H+ + NADH in the cytosol. 3-hydroxyacyl-CoA dehydrogenase (3-oxooctanoyl-CoA) (EC 1.1.1.35, 1.1.1.211), encoded by yfcX [ECO26_3328] or fadB [ECO26_4741]. Rhea 31196, 31198; KEGG R04745; MetaNetX MNXR100544.
- Acetyl-CoA + Octanoyl-CoA (n-C8:0CoA) <-> 3-Oxodecanoyl-CoA + CoA in the cytosol. Acetyl-CoA C-acyltransferase (octanoyl-CoA) (r) (EC 2.3.1.9, 2.3.1.16), encoded by yfcY [ECO26_3329] or fadA [ECO26_4742]. Rhea 31087, 31089; KEGG R03778; MetaNetX MNXR95198.
- 3-Oxodecanoyl-CoA + H+ + NADH <-> (S)-3-Hydroxydecanoyl-CoA + NAD+ in the cytosol. 3-hydroxyacyl-CoA dehydrogenase (3-oxodecanoyl-CoA) (EC 1.1.1.35, 1.1.1.211), encoded by fadB [ECO26_4741] or yfcX [ECO26_3328]. Rhea 31190, 31187; KEGG R04743; MetaNetX MNXR100545.
- (S)-3-Hydroxydecanoyl-CoA + NAD+ -> 3-Oxodecanoyl-CoA + H+ + NADH in the cytosol. 3-hydroxyacyl-CoA dehydrogenase (3-oxodecanoyl-CoA) (EC 1.1.1.35, 1.1.1.211), encoded by fadB [ECO26_4741] or yfcX [ECO26_3328]. Rhea 31190, 31187; KEGG R04743; MetaNetX MNXR100545.
- Acetyl-CoA + Decanoyl-CoA (n-C10:0CoA) <-> 3-Oxododecanoyl-CoA + CoA in the cytosol. Acetyl-CoA C-acyltransferase (decanoyl-CoA) (r) (EC 2.3.1.9), encoded by yfcY [ECO26_3329] or fadA [ECO26_4742]. MetaNetX MNXR95199.
- 3-Oxododecanoyl-CoA + H+ + NADH <-> (S)-3-Hydroxydodecanoyl-CoA + NAD+ in the cytosol. 3-hydroxyacyl-CoA dehydrogenase (3-oxododecanoyl-CoA) (EC 1.1.1.35, 1.1.1.211), encoded by fadB [ECO26_4741] or yfcX [ECO26_3328]. Rhea 31182, 31181; KEGG R04741; MetaNetX MNXR100546.
- (S)-3-Hydroxydodecanoyl-CoA + NAD+ -> 3-Oxododecanoyl-CoA + H+ + NADH in the cytosol. 3-hydroxyacyl-CoA dehydrogenase (3-oxododecanoyl-CoA) (EC 1.1.1.35, 1.1.1.211), encoded by fadB [ECO26_4741] or yfcX [ECO26_3328]. Rhea 31182, 31181; KEGG R04741; MetaNetX MNXR100546.
- Acetyl-CoA + Dodecanoyl-CoA (n-C12:0CoA) <-> 3-Oxotetradecanoyl-CoA + CoA in the cytosol. Acetyl-CoA C-acyltransferase (dodecanoyl-CoA) (r) (EC 2.3.1.9, 2.3.1.16), encoded by yfcY [ECO26_3329] or fadA [ECO26_4742]. Rhea 31093, 31094; KEGG R03858; MetaNetX MNXR95201.
- 3-Oxotetradecanoyl-CoA + H+ + NADH <-> (S)-3-Hydroxytetradecanoyl-CoA + NAD+ in the cytosol. 3-hydroxyacyl-CoA dehydrogenase (3-oxotetradecanoyl-CoA) (EC 1.1.1.35, 1.1.1.211), encoded by fadB [ECO26_4741] or yfcX [ECO26_3328]. Rhea 31169, 31167; KEGG R04739; MetaNetX MNXR100547.
- (S)-3-Hydroxytetradecanoyl-CoA + NAD+ -> 3-Oxotetradecanoyl-CoA + H+ + NADH in the cytosol. 3-hydroxyacyl-CoA dehydrogenase (3-oxotetradecanoyl-CoA) (EC 1.1.1.35, 1.1.1.211), encoded by fadB [ECO26_4741] or yfcX [ECO26_3328]. Rhea 31169, 31167; KEGG R04739; MetaNetX MNXR100547.
- Acetyl-CoA + Tetradecanoyl-CoA (n-C14:0CoA) <-> 3-Oxohexadecanoyl-CoA + CoA in the cytosol. Acetyl-CoA C-acyltransferase (tetradecanoyl-CoA) (r) (EC 2.3.1.9, 2.3.1.16, 2.3.1.155), encoded by yfcY [ECO26_3329] or fadA [ECO26_4742]. Rhea 18163, 18164; KEGG R03991; MetaNetX MNXR95203.
- 3-Oxohexadecanoyl-CoA + H+ + NADH <-> (S)-3-Hydroxyhexadecanoyl-CoA + NAD+ in the cytosol. 3-hydroxyacyl-CoA dehydrogenase (3-oxohexadecanoyl-CoA) (EC 1.1.1.35, 1.1.1.211), encoded by fadB [ECO26_4741] or yfcX [ECO26_3328]. Rhea 31161, 31160; KEGG R04737; MetaNetX MNXR100548.
- (S)-3-Hydroxyhexadecanoyl-CoA + NAD+ -> 3-Oxohexadecanoyl-CoA + H+ + NADH in the cytosol. 3-hydroxyacyl-CoA dehydrogenase (3-oxohexadecanoyl-CoA) (EC 1.1.1.35, 1.1.1.211), encoded by fadB [ECO26_4741] or yfcX [ECO26_3328]. Rhea 31161, 31160; KEGG R04737; MetaNetX MNXR100548.
- 3-Oxooctadecanoyl-CoA + CoA <-> Acetyl-CoA + Palmitoyl-CoA (n-C16:0CoA) in the cytosol. Acetyl-CoA acyltransferase (hexadecanoyl-CoA), (r), encoded by yfcY [ECO26_3329] or fadA [ECO26_4742]. Rhea 35282, 35280; MetaNetX MNXR95204.
- Acetyl-CoA + ATP + Bicarbonate -> ADP + H+ + Malonyl CoA + Phosphate in the cytosol. Acetyl-CoA carboxylase (EC 6.4.1.2), encoded by accA [ECO26_0187] and accD [ECO26_3304] and accB [ECO26_4353] and accC [ECO26_4354]. Rhea 11308, 11311; KEGG R00742; MetaNetX MNXR95219.
- Acyl carrier protein + Malonyl CoA <-> CoA + Malonyl-[acyl-carrier protein] in the cytosol. Malonyl-CoA-ACP transacylase (EC 2.3.1.85, 2.3.1.86, 2.3.1.0, 2.3.1.39, 2.3.1.-), encoded by acpP [ECO26_1427] and fabD [ECO26_1425]. KEGG R01626; MetaNetX MNXR101421.
- H+ + Malonyl-[acyl-carrier protein] -> Acetyl-ACP + CO2 in the cytosol. Malonyl-ACP decarboxylase (EC 4.1.1.87), encoded by fabB [ECO26_3311]. KEGG R09482; MetaNetX MNXR101327.
- Acyl carrier protein + Acetyl-CoA <-> Acetyl-ACP + CoA in the cytosol. Acetyl-CoA ACP transacylase (EC 2.3.1.180, 2.3.1.85, 2.3.1.86, 2.3.1.179, 2.3.1.-, 2.3.1.38, 2.3.1.41), encoded by acpP [ECO26_1427] and fabH [ECO26_1424]. KEGG R01624; MetaNetX MNXR95376.
- Acetyl-ACP + H+ + Malonyl-[acyl-carrier protein] -> Acyl carrier protein + Acetoacetyl-ACP + CO2 in the cytosol. Beta-ketoacyl-ACP synthase (EC 2.3.1.180, 2.3.1.85, 2.3.1.86, 2.3.1.179, 2.3.1.-, 2.3.1.41), encoded by fabB [ECO26_3311] or fabF [ECO26_1428]. KEGG R04355; MetaNetX MNXR100912.
- Acetyl-CoA + H+ + Malonyl-[acyl-carrier protein] -> Acetoacetyl-ACP + CO2 + CoA in the cytosol. Beta-ketoacyl-ACP synthase (2) (EC 2.3.1.180), encoded by fabH [ECO26_1424]. KEGG R10707; MetaNetX MNXR100913.
- 3-Oxooctadecanoyl-CoA + H+ + NADH <-> (S)-3-Hydroxyoctadecanoyl-CoA + NAD+ in the cytosol. 3-hydroxyacyl-CoA dehydrogenase (3-oxooctadecanoyl-CoA), peroxisomal (EC 1.1.1.35), encoded by fadB [ECO26_4741] or yfcX [ECO26_3328]. MetaNetX MNXR100549.
- (S)-3-Hydroxyoctadecanoyl-CoA + NAD+ -> 3-Oxooctadecanoyl-CoA + H+ + NADH in the cytosol. 3-hydroxyacyl-CoA dehydrogenase (3-oxooctadecanoyl-CoA) (EC 1.1.1.35), encoded by fadB [ECO26_4741] or yfcX [ECO26_3328]. MetaNetX MNXR100549.

Subsystem: Membrane Lipid Metabolism